Organism: Pseudomonas paraeruginosa PA7
EC: 2.3.1.16
Copies in the complex: 4

## Reactions catalysed
Acetoacetyl-CoA => Coenzyme A + Acetyl-CoA

## Function
Catalyzes the final step of fatty acid oxidation in which acetyl-CoA is released and the CoA ester of a fatty acid two carbons shorter is formed.

Enzyme or complex: acetyl-CoA acetyltransferase (3-ketoacyl-CoA thiolase, fadA, UniProt A6V383)